A lipid-related gene of Arabidopsis thaliana (LIPID MAPS Proteome Database).

EC Number: 2.7.11.1
Summary: Arabidopsis protein kinase
Catalytic Activity: ATP + a protein = ADP + a phosphoprotein.
Disruption Phenotype: Plants have enhanced susceptibility to virulent P.parasitica pathogen and reduced root hair length. {ECO:0000269 PubMed:14749726, ECO:0000269 PubMed:14985766}.
Enzyme Regulation: Activated in response to hydrogen peroxide and cellulase elicitor. Activated by PDK1 in a phosphatidic acid dependent manner. {ECO:0000269 PubMed:14749726, ECO:0000269 PubMed:14985766}.
Function: Involved in oxidative burst-mediated signaling. Required for basal resistance to P.parasitica infection and root hair growth. Partly required for the activation of MPK3 and MPK6 by hydrogen peroxide and cellulase elicitor. {ECO:0000269 PubMed:14985766}.
Induction: By wounding, hydrogen peroxide and cellulase elicitor. {ECO:0000269 PubMed:14985766}.
Similarity: Belongs to the protein kinase superfamily. AGC Ser/Thr protein kinase family. {ECO:0000305}.
Similarity: Contains 1 AGC-kinase C-terminal domain. {ECO:0000305}.
Similarity: Contains 1 protein kinase domain. {ECO:0000255 PROSITE-ProRule:PRU00159}.
Subunit: Interacts with PDK1 and PDK2. {ECO:0000269 PubMed:14749726}.
Tissue Specificity: Expressed in roots and root hair cells. {ECO:0000269 PubMed:14749726, ECO:0000269 PubMed:14985766}.
GO function: ATP binding (IEA); kinase activity (ISS); protein kinase activity (IDA); protein kinase binding (IPI); protein serine/threonine kinase activity (IEA)
GO process: defense response (IEA); protein phosphorylation (IDA); response to oxidative stress (IEP); response to wounding (IEP)
Domains: AGC-kinase, C-terminal; Protein kinase domain; Protein kinase-like domain; Serine/threonine-protein kinase, active site; Serine/threonine/dual specificity protein kinase, catalytic domain

This is AGC2-1, AGC (cAMP-dependent, cGMP-dependent and protein kinase C) kinase family protein (Arabidopsis thaliana).